GR 127935
Canis lupus familiaris, Comparative Toxicogenomics Database, MeSH C090701

Effects on cell and tissue processes:
- GR 127935 inhibits the reaction [Serotonin results in increased vasoconstriction], in Carotid Artery, External (PMID 8938651)
- GR 127935 inhibits the reaction [Sumatriptan results in increased vasoconstriction], in Carotid Artery, External (PMID 8938651)
